5,4'-dihydroxy-3,6,7-trimethoxyflavone
Homo sapiens, Comparative Toxicogenomics Database, MeSH C000602588

5,4'-dihydroxy-3,6,7-trimethoxyflavone results in decreased activity of protein:
- CYP1A2, CYP2D6, CYP3A4 (PMID 29753067)
